KIBRA in Hippo pathway
KIBRA: In the brain and beyond. Lin Zhang, et al. Cell Signal. ;26(7):1392-1399. PMC4032603, F3

KIBRA in Hippo pathway. (A) In Drosophila, kibra forms complexes with Mer and Ex and functions upstream of the Hpo-Sav complex; kibra also interacts with Wts and Pez (PTPN14). (B) In human cells, KIBRA associates with multiple proteins and regulates the Hippo-YAP signaling activity independent of Mst1/2. Arrows and blunted ends indicate positive (activation) and negative regulation (inhibition), respectively. Dashed arrow indicates unknown interaction.

Text mining of the figure suggests these Drosophila melanogaster genes: Mer, kibra, Pez, sav, hpo, mats, wts, Taz
Text mining of the figure suggests these Homo sapiens genes: FRMD6, NF2, AMOT, CIT, MST1, LATS2
Text mining of the figure suggests these Mus musculus genes: Frmd6, Nf2, Ptpn14, Amot, Cit, Mst1, Lats1, Lats2
